EGCG in Diabetes Management
Epigallocatechin-3-gallate therapeutic potential in human diseases: molecular mechanisms and clinical studies. Manzar Alam, et al. Mol Biomed. 2024 Dec;5(NA). PMC11671467, F8

The Role of EGCG in Diabetes Management. Showing the pivotal role of EGCG in diabetes, particularly through its interaction with the KEAP1-Nrf2 signaling pathway. EGCG forms a hybrid complex with glutathione (GSH), which binds to KEAP1, resulting in the dissociation of KEAP1 from Nrf2. This dissociation allows Nrf2 to translocate into the nucleus, where it initiates the transcription of crucial antioxidant proteins, including heme oxygenase-1 (HO-1) and NAD(P)H quinone oxidoreductase 1 (NQO1). These antioxidant proteins play an important role in reducing oxidative stress and inflammation, key contributors to diabetic complications
